Paper: PMC9537225
Pathway figure: Differential Expression of Super-Enhancer-Associated Long Non-coding RNAs in Uterine Leiomyomas
